A lipid-related gene of Danio rerio (LIPID MAPS Proteome Database).

EC Number: 3.1.3.86
Catalytic Activity: 1-phosphatidyl-1D-myo-inositol 3,4,5- triphosphate + H(2)O = 1-phosphatidyl-1D-myo-inositol 3,4- diphosphate + phosphate.
Function: Phosphatidylinositol (PtdIns) phosphatase that specifically hydrolyzes the 5-phosphate of phosphatidylinositol- 3,4,5-trisphosphate (PtdIns(3,4,5)P3) to produce PtdIns(3,4)P2, thereby negatively regulating the PI3K (phosphoinositide 3-kinase) pathways. Plays a central role in regulation of PI3K-dependent insulin signaling, although the precise molecular mechanisms and signaling pathways remain unclear. Part of a signaling pathway that regulates actin cytoskeleton remodeling. Required for the maintenance and dynamic remodeling of actin structures as well as in endocytosis, having a major impact on ligand-induced EGFR internalization and degradation. Participates in regulation of cortical and submembraneous actin. Regulates cell adhesion and cell spreading. Acts as a negative regulator of the FC-gamma-RIIA receptor (FCGR2A). Mediates signaling from the FC-gamma-RIIB receptor (FCGR2B), playing a central role in terminating signal transduction from activating immune/hematopoietic cell receptor systems. May also hydrolyze PtdIns(1,3,4,5)P4, and could thus affect the levels of the higher inositol polyphosphates like InsP6 (By similarity). {ECO:0000250}.
Ptm: Tyrosine phosphorylated by the members of the SRC family after exposure to a diverse array of extracellular stimuli.
Similarity: Belongs to the inositol 1,4,5-trisphosphate 5- phosphatase family. {ECO:0000305}.
Similarity: Contains 1 SAM (sterile alpha motif) domain. {ECO:0000255 PROSITE-ProRule:PRU00184}.
Similarity: Contains 1 SH2 domain. {ECO:0000255 PROSITE- ProRule:PRU00191}.
Subcellular Location: Cytoplasm, cytosol {ECO:0000250}. Cytoplasm, cytoskeleton {ECO:0000250}. Membrane {ECO:0000250}; Peripheral membrane protein {ECO:0000250}. Cell projection, filopodium {ECO:0000250}. Cell projection, lamellipodium {ECO:0000250}. Note=Translocates to membrane ruffles when activated, translocation is probably due to different mechanisms depending on the stimulus and cell type. {ECO:0000250}.
KEGG pathways: Inositol phosphate metabolism; Insulin signaling pathway
GO function: hydrolase activity (IEA)
GO process: BMP signaling pathway (IMP); cell adhesion (IEA); immune system process (IEA); negative regulation of fibroblast growth factor receptor signaling pathway (IMP); negative regulation of neutrophil chemotaxis (IGI); phosphatidylinositol dephosphorylation (IEA)
GO component: cell projection (IEA); cytoplasm (IEA); cytoskeleton (IEA); membrane (IEA)
Domains: Endonuclease/exonuclease/phosphatase; Inositol polyphosphate-related phosphatase; SH2 domain; Sterile alpha motif domain; Sterile alpha motif, type 1; Sterile alpha motif/pointed domain

This is inppl1a, inositol polyphosphate phosphatase-like 1a (Danio rerio).